Docosenoyl-CoA
KEGG compound C16531
Also called: (13Z)-Docosenoyl-CoA

Properties
- Formula: C43H76N7O17P3S
- Exact mass: 1087.4231
- Mol weight: 1088.09

Reactions
- Docosenoyl-CoA + H2O <=> CoA + Erucic acid (R08187, EC 3.1.2.-)

Pathways
- Biosynthesis of unsaturated fatty acids (map01040)
- Fatty acid metabolism (map01212)

Classification
- Lipids > FA  Fatty acyls > FA07 Fatty esters > FA0705 Fatty acyl CoAs

Cross-references
- PubChem: 51090860
- ChEBI: 74106
- J-GLOBAL: J2.803.675B
